Reaction: L-fuconate (CHEBI:21291) => 2-dehydro-3-deoxy-L-fuconate (CHEBI:37448) + water (CHEBI:15377)

Catalytic residues:
- Glu301 (Glu301 in PDB 2hxt chain A, CATH 3.20.20.120): metal ligand
- His351 (His351 in PDB 2hxt chain A, CATH 3.20.20.120): proton acceptor, proton donor
- Asp324 (Asp324 in PDB 2hxt chain A, CATH 3.20.20.120): metal ligand
- Asp248 (Asp248 in PDB 2hxt chain A, CATH 3.20.20.120): modifies pKa
- Lys220 (Lys220 in PDB 2hxt chain A, CATH 3.20.20.120): proton acceptor, proton donor
- Glu274 (Glu274 in PDB 2hxt chain A, CATH 3.20.20.120): metal ligand

Mechanism proposal 1 (rating 3 of 3): This enzyme follows the classical enolase superfamily mechanism in which Lys220 abstracts proton from the carbon alpha to the carboxylate group. A beta elimination then occurs to produce water and deprotonated His351. The intermediate then undergoes a keto-enol tautomerisation assisted by His351 and to generate the final product and Lys220.
Step 1. Lys220 abstracts the proton alpha to the carboxylate group.
Step 2. A beta elimination produces water with concomitant deprotonation of His351.
Step 3. His351 abstracts a proton from the intermediate OH group on the carbon alpha to the carboxylate in an assisted keto-enol tautomerisation with concomitant deprotonation of Lys220.
Chemical components: overall product formed, native state of enzyme regenerated, unimolecular elimination by the conjugate base, dehydration, assisted keto-enol tautomerisation, proton transfer
References: (PMID:17144652)

The enzyme is L-fuconate dehydratase (EC 4.2.1.68), M-CSA entry 961. Reference protein: XCC4069 (Q8P3K2) of Xanthomonas campestris pv. campestris (strain ATCC 33913 / DSM 3586 / NCPPB 528 / LMG 568 / P 25).
L-fuconate dehydratase is a member of the enolase superfamily and is known to play a role in the catabolism of L-fucose. It catalyses the dehydration of L-fuconate to 2-keto-3-deoxy-L-fuconate by the abstraction of the proton alpha to the carboxylate group of the substrate to generate an enediolate intermediate that is stabilised by an essential magnesium ion.
